Reaction: beta-D-glucose (MNXM1364060) + 4-hydroxy-2,5-dimethyl-furan-3(2H)-one (MNXM727073) = 2,5-Dimethyl-4-oxo-4,5-dihydro-3-furanyl beta-D-glucopyranoside (MNXM17938)
Not balanced or not checked.
Compounds:
- beta-D-glucose (MNXM1364060; chebi:15903), C6H12O6, charge 0, SMILES OC[C@H]1O[C@@H](O)[C@H](O)[C@@H](O)[C@@H]1O
- 4-hydroxy-2,5-dimethyl-furan-3(2H)-one (MNXM727073; chebi:76247), C6H8O3, charge 0, SMILES CC1=C(O)C(=O)C(C)O1
- 2,5-Dimethyl-4-oxo-4,5-dihydro-3-furanyl beta-D-glucopyranoside (MNXM17938; chebi:177786), C12H18O8, charge 0, SMILES CC1=C(O[C@@H]2O[C@H](CO)[C@@H](O)[C@H](O)[C@H]2O)C(=O)C(C)O1

The same reaction in each source database:
- ModelSEED: beta-D-Glucose + 4-hydroxy-2,5-dimethyl-3(2H)-furanone = 2 H+ + 2,5-dimethyl-4-hydroxy-3(2H)-furanone 6'O-malonyl-beta-D-glucopyranoside

Names: RXN-9577.c

Source identifiers: ModelSEED rxn25676
MetaNetX MNXR177501
